Equation: quinoline-4-carboxylate + A + H2O = 2-oxo-1,2-dihydroquinoline-4-carboxylate + AH2
Participants:
- quinoline-4-carboxylate: CHEBI:58440; formula C10H6NO2, charge -1; SMILES O=C([O-])c1ccnc2ccccc12
- A [hydrogen acceptor]: CHEBI:13193; formula R, charge 0; SMILES *
- H2O [water]: CHEBI:15377; formula H2O, charge 0; SMILES O
- 2-oxo-1,2-dihydroquinoline-4-carboxylate: CHEBI:58878; formula C10H6NO3, charge -1; SMILES O=C([O-])c1cc(=O)[nH]c2ccccc12
- AH2 [hydrogen donor]: CHEBI:17499; formula H2R, charge 0; SMILES [H]*[H]
Reaction SMILES (left to right): O=C([O-])C1=CC=NC2=C1C=CC=C2.*.[H]O[H]>>O=C1C=C(C(=O)[O-])C2=C(C=CC=C2)N1.[H]*[H]
Status: approved, chemically balanced.

Literature: PMID:1418685

Enzyme classification: EC 1.3.99.19, quinoline-4-carboxylate 2-oxidoreductase
Gene Ontology function: GO:0047123 quinoline-4-carboxylate 2-oxidoreductase activity
Cross-references: MetaCyc 1.3.99.19-RXN; KEGG R05183
Rhea entry RHEA:14949.
